# Hdac1-Ino80-Kdm1a-Phb2-Rbp1-Taf5 complex
Organism: Mus musculus
Source: CORUM 5.0

Subunits:
- Hdac1
- Ino80
- Kdm1a
- Phb2
- Rbp1
- Taf5